Candidate Homo sapiens genes, from OCR of the figure and alias matching: HRAS, KRAS, GNAQ, GNA11, PTEN, BRAF, PDK1, MITF, MTOR
Candidate Mus musculus genes, from OCR of the figure and alias matching: Hras, Kras, Gnaq, Gna11, Nras, Pten, Braf, Pdk1, Mitf, Mtor

Caption: The individual involvement of the products of the eight studied genes (shown in red colour) in the (a) RAS/RAF/MEK/MAPK, (b) PI3K/AKT, and (c) GNAQ/11 signalling transduction pathways. BRAF (shown in dark red colour) was the only gene found mutated in a single patient in our series. All three members of the RAS family of GTPases, that is, the HRAS, KRAS, and NRAS, function as regulated binary switches and, following growth factor stimulation via the receptor tyrosine kinase (RTK), bind and activate downstream effectors, mainly BRAF and PI3K, leading sequentially to the activation of the ERK and AKT kinases, operating in the two major signal transduction pathways, respectively. Additional pathways, such as the apoptosis pathway and the CDK pathway leading to cell cycle progression, can be further activated from these downstream effectors of the two major pathways. Upstream of RAS and PI3K, c-KIT can be also mutated or amplified in melanoma and in turn activate the downstream effectors of the two major pathways. An alternative pathway via the endothelin receptor (ETR), involving two heterotrimeric G-α-proteins, that is, GNAQ and GNA11, can also activate the BRAF/MEK/MAPK/ERK pathway and appears to be important for both normal melanocyte development and melanoma formation. Finally, MITF plays also an essential role in melanocyte-specific transcription, exhibiting multiple regulatory functions. mTOR, mammalian target of rapamycin; MITF, microphthalmia-associated transcription factor; TFs, transcription factors.
Paper: Low Mutational Burden of Eight Genes Involved in the MAPK/ERK, PI3K/AKT, and GNAQ/11 Pathways in Female Genital Tract Primary Melanomas. Kalliopi I. Pappa, et al. Biomed Res Int. 2015;2015:303791. PMC4324736, F3
Pathway figure: Individual involvement of the products of the eight studied genes (shown in red colour) in the (a) RAS/RAF/MEK/MAPK, (b) PI3K/AKT, and (c) GNAQ/11 signalling transduction pathways
